Reaction: O2 + 2 3,4-Dihydroxyphenyl propionic acid <-> 2 H2O + 2 2-(3,4-Dioxocyclohexa-1,5-dien-1-yl)propionic acid (SABIO-RK)
MetaNetX Reaction: MNXR130684

Agaricus bisporus: monophenol monooxygenase (EC 1.14.18.1).
  - O2 + 3,4-Dihydroxyphenyl propionic acid => 2-(3,4-Dioxocyclohexa-1,5-dien-1-yl)propionic acid + H2O; rate law Michaelis-Menten; pH 6.8, 25 °C; Km(3,4-Dihydroxyphenyl propionic acid) 0.00189 ± 0.0001 M, concentration(unknown compound) 3.8e-09 M, kcat/Km(3,4-Dihydroxyphenyl propionic acid) 2.94e+05 ± 2.9e+04 M^-1 s^-1, kcat 553.5 ± 25.6 s^-1, Vmax 2.103e-06 ± 1.017e-07 M s^-1
Pholiota nameko: monophenol monooxygenase (EC 1.14.18.1), tyr1 (A7BHQ9). Source: Purification, characterization, and molecular cloning of tyrosinase from Pholiota nameko (PMID 17617709).
  - 3,4-Dihydroxyphenyl propionic acid + O2 => 2-(3,4-Dioxocyclohexa-1,5-dien-1-yl)propionic acid + H2O; tissue fruit body; rate law Michaelis-Menten; 25 °C; kcat 544 s^-1, Km(3,4-Dihydroxyphenyl propionic acid) 0.00124 M, kcat/Km(3,4-Dihydroxyphenyl propionic acid) 4.38e+05 M^-1 s^-1